A compound

Properties
Formula: C25H31O8. Na
Exact mass: 482.1917
Mol weight: 482.50

Name of this compound: Prednisolone sodium succinate
KEGG compound C12666

Comment
Same as: D01239

Cross-references
CAS: 1715-33-9
PubChem: 583056
ChEBI: 32044
NIKKAJI: J7.571J
